YGR027W-A (SGD:S000007405)
GO-CAM causal activity model. Organism: Saccharomyces cerevisiae S288C.

Annotated activities:
- YGR027W-A has RNA binding [sequence similarity: PMID 9582191]
- YGR027W-A acts in retrotransposition [sequence similarity: PMID 9582191]
Other statements:
- YGR027W-A (located in retrotransposon nucleocapsid) [sequence similarity: PMID 9582191]